Pathway: Secondary metabolite biosynthesis
Organism: Phoma sp. (strain C2932)

Class: Secondary metabolite biosynthesis

Member: Squalestatin tetraketide synthase, gene pks1, UniProt Q86ZD9, EC 2.3.1.-
  Function: Highly reducing polyketide synthase (HR-PKS); part of the gene cluster that mediates the biosynthesis of squalestatin S1 (SQS1, also known as zaragozic acid A), a lead compound for the treatment of hyper-cholesterolemia by targeting squalene synthase (SS) (PubMed:15489970). Pks1 is responsible for the biosynthesis of the tetraketide sidechain of SQS1 (PubMed:15489970). The biosynthesis must involve 3 rounds of chain extension. After the first and second rounds methyl-transfer occurs, and in all rounds of extension the ketoreductase and dehydratase are active. The enoyl reductase and C-MeT are not active in the final round of extension (PubMed:15489970).
  Evidence for the pathway: experimental (PMID:15489970)
